TRNA modification in Erwinia tasmaniensis (strain DSM 17950 / CFBP 7177 / CIP 109463 / NCPPB 4357 / Et1/99)

Class: tRNA modification

Member: tRNA-cytidine(32) 2-sulfurtransferase, gene ttcA (ETA_16550), UniProt B2VKN8, EC 2.8.1.-
  cytidine(32) in tRNA + S-sulfanyl-L-cysteinyl-[cysteine desulfurase] + AH2 + ATP => 2-thiocytidine(32) in tRNA + L-cysteinyl-[cysteine desulfurase] + A + AMP + diphosphate + H(+) [RHEA:57048]
  Cofactors: Mg(2+), [4Fe-4S] cluster
  Location: Cytoplasm
  Function: Catalyzes the ATP-dependent 2-thiolation of cytidine in position 32 of tRNA, to form 2-thiocytidine (s(2)C32). The sulfur atoms are provided by the cysteine/cysteine desulfurase (IscS) system.
  Evidence for the pathway: by sequence model
Member: Sulfur carrier protein TusA, gene tusA (ETA_32830), UniProt B2VJN9
  Location: Cytoplasm
  Function: Sulfur carrier protein involved in sulfur trafficking in the cell. Part of a sulfur-relay system required for 2-thiolation during synthesis of 2-thiouridine of the modified wobble base 5-methylaminomethyl-2-thiouridine (mnm(5)s(2)U) in tRNA. Interacts with IscS and stimulates its cysteine desulfurase activity. Accepts an activated sulfur from IscS, which is then transferred to TusD, and thus determines the direction of sulfur flow from IscS to 2-thiouridine formation. Also appears to be involved in sulfur transfer for the biosynthesis of molybdopterin.
  Evidence for the pathway: by sequence model
